Pathway figure: A schematic for ginseng compatibility environment mediated cardiotoxicity-attenuated effect by the crosstalk of PKA and Epac signaling axis
Paper: Ginseng Compatibility Environment Attenuates Toxicity and Keeps Efficacy in Cor Pulmonale Treated by Fuzi Beimu Incompatibility Through the Coordinated Crosstalk of PKA and Epac Signaling Pathways. Yingying Huang, et al. Front Pharmacol. 2018;9:634. PMC6013823, F5
Automatic matches of the figure's words to Homo sapiens gene names (unchecked): CASP14, CASP3, CASP4, CASP6, PDE4D, CASP1, CASP5, CASP12, PRKAR1A, CASP7, CAMK2B, PRKACG, MAPK1, MAPK3, CASP2, RAPGEF3, PRKAR1B, CASP8, PRKACA, PRKACB, CASP10, LRPAP1, PRKAR2A, ADRB2, CASP9, PRKAR2B, CAMP

Caption: A schematic for ginseng compatibility environment mediated cardiotoxicity-attenuated effect by the crosstalk of PKA and Epac signaling axis. Previous study had shown that component in Beimu inhibited PDE4D axis and component in Fuzi activated β2AR. And FBC aggravated the heart injury through a synergistic activation of β2AR signaling pathway. This study identifies that ginseng via inhibiting βAR-Gs-PKA/CaMKII signaling axis, and activating the Epac1/ERK1/2 signaling pathway, resulted in the toxicity-attenuated effect in cor pulmonale.
